A drug

Properties:
Formula: C23H26N5O7S. C10H12N4O5S. Na
Exact mass: 839.1979
Mol weight: 839.83
Component: (Piperacillin sodium | Piperacillin hydrate | Piperacillin), (Tazobactam | Tazobactam sodium)

Efficacy:
Antibacterial

The drug described above: Tazobactam and piperacillin (JP18)
KEGG drug D02505
Also called: Piperacillin sodium and tazobactam; Tazocin (TN); Zosyn (TN)

Products:
PIPERACILLIN AND TAZOBACTAM (Apotex Corp.), PIPERACILLIN AND TAZOBACTAM (Apotex Corp.), PIPERACILLIN AND TAZOBACTAM (Armas Pharmaceuticals), PIPERACILLIN AND TAZOBACTAM (Armas Pharmaceuticals), PIPERACILLIN AND TAZOBACTAM (Avenacy), PIPERACILLIN AND TAZOBACTAM (BluePoint Laboratories), PIPERACILLIN AND TAZOBACTAM (Civica), PIPERACILLIN AND TAZOBACTAM (Eugia US LLC), PIPERACILLIN AND TAZOBACTAM (Eugia US LLC), PIPERACILLIN AND TAZOBACTAM (Eugia US LLC), PIPERACILLIN AND TAZOBACTAM (Fresenius Kabi USA), PIPERACILLIN AND TAZOBACTAM (Fresenius Kabi USA), PIPERACILLIN AND TAZOBACTAM (Fresenius Kabi USA), PIPERACILLIN AND TAZOBACTAM (Fresenius Kabi USA), PIPERACILLIN AND TAZOBACTAM (Fresenius Kabi USA), PIPERACILLIN AND TAZOBACTAM (Fresenius Kabi USA), PIPERACILLIN AND TAZOBACTAM (Fresenius Kabi USA), PIPERACILLIN AND TAZOBACTAM (Fresenius Kabi USA), PIPERACILLIN AND TAZOBACTAM (Fresenius Kabi USA), PIPERACILLIN AND TAZOBACTAM (Fresenius Kabi USA), PIPERACILLIN AND TAZOBACTAM (Fresenius Kabi USA), PIPERACILLIN AND TAZOBACTAM (Fresenius Kabi USA), PIPERACILLIN AND TAZOBACTAM (Hospira), PIPERACILLIN AND TAZOBACTAM (Hospira), PIPERACILLIN AND TAZOBACTAM (ONESOURCE SPECIALTY PHARMA LIMITED), PIPERACILLIN AND TAZOBACTAM (Provepharm), PIPERACILLIN AND TAZOBACTAM (Provepharm), PIPERACILLIN AND TAZOBACTAM (Sandoz), PIPERACILLIN AND TAZOBACTAM (Sandoz), PIPERACILLIN AND TAZOBACTAM (Sandoz), PIPERACILLIN AND TAZOBACTAM (Shandong Anxin Pharmaceutical), PIPERACILLIN AND TAZOBACTAM (Shandong Anxin Pharmaceutical), PIPERACILLIN AND TAZOBACTAM (Steriscience Specialties Private Limited), PIPERACILLIN AND TAZOBACTAM (WG Critical Care), PIPERACILLIN AND TAZOBACTAM (WG Critical Care), PIPERACILLIN AND TAZOBACTAM (Wockhardt USA LLC.), PIPERACILLIN AND TAZOBACTAM (Wockhardt USA LLC.), PIPERACILLIN SODIUM AND TAZOBACTAM SODIUM (Xellia Pharmaceuticals USA LLC), PIPERACILLIN, TAZOBACTAM (Sagent Pharmaceuticals)

Classification:
Anatomical Therapeutic Chemical (ATC) classification > J ANTIINFECTIVES FOR SYSTEMIC USE > J01 ANTIBACTERIALS FOR SYSTEMIC USE > J01C BETA-LACTAM ANTIBACTERIALS, PENICILLINS > J01CR Combinations of penicillins, incl. beta-lactamase inhibitors > J01CR05 Piperacillin and beta-lactamase inhibitor
Anatomical Therapeutic Chemical (ATC) classification > J ANTIINFECTIVES FOR SYSTEMIC USE > J01 ANTIBACTERIALS FOR SYSTEMIC USE > J01R COMBINATIONS OF ANTIBACTERIALS > J01RA Combinations of antibacterials > J01RA01 Penicillins, combinations with other antibacterials
USP drug classification > Antibacterials > Beta-lactam, Penicillins > Piperacillin Sodium/ Tazobactam Sodium
Therapeutic category of drugs in Japan > 6  Agents against pathologic organisms and parasites > 61  Antibiotics > 613  Acting mainly on gram-positive and gram-negative bacteria > 6139  Others
Antimicrobials > Antibacterials > Cell wall biosynthesis inhibitor, beta-lactam > Extended spectrum penicillin
Antimicrobials abbreviations > Antibacterials > Cell wall biosynthesis inhibitor, beta-lactam > Extended spectrum penicillin
Drugs listed in the Japanese Pharmacopoeia > Chemicals
New drug approvals in Japan [br08318.html] > Drugs with new active ingredients

Comment:
Therapeutic category: 6139
ATC code: J01CR05 J01RA01
Product: D02505<JP/US>

Cross-references:
PubChem: 17396679
LigandBox: D02505
